Reaction: aldehyde:NAD+ oxidoreductase
KEGG reaction R06366

Equation:
Perillyl aldehyde + H2O + NAD+ <=> Perillic acid + NADH + H+

Compounds:
* H2O (C00001, H2O)
* NAD+ (C00003, C21H28N7O14P2)
* NADH (C00004, C21H29N7O14P2)
* H+ (C00080, H)
* Perillyl aldehyde (C02576, C10H14O)
* Perillic acid (C11924, C10H14O2)

Substrate-product pairs:
* NAD+ / NADH (RC00001)
* Perillyl aldehyde / Perillic acid (RC01500)

Pathways:
* Limonene degradation (map00903)

Enzymes:
* aldehyde dehydrogenase (NAD+) (EC 1.2.1.3)

Orthologs:
* aldehyde dehydrogenase (NAD+) (ALDH, K00128): human ALDH2, ALDH1B1, ALDH3A2; budding yeast ALD5, HFD1, ALD3, ALD2, ALD4, ALD6; Arabidopsis ALDH2B7, ALDH3H1, ALDH2B4, ALDH22A1, ALDH3I1, ALDH3F1

Cross-references:
* RHEA: 31302
